MNXR129584: ribonucleoside-diphosphate reductase

Reaction: dCDP + Oxidized glutaredoxin + H2O = CDP + Reduced glutaredoxin
Not balanced or not checked.
Compounds:
- dCDP (MNXM411; chebi:58593), C9H12N3O10P2, charge -3, SMILES NC1=NC(=O)N([C@H]2C[C@H](O)[C@@H](COP(=O)([O-])OP(=O)([O-])[O-])O2)C=C1
- Oxidized glutaredoxin (MNXM733042; sabiorkM:3025)
- H2O (WATER; mnx:WATER), H2O, charge 0, SMILES [H]O[H]
- CDP (named as in the source reaction)
- Reduced glutaredoxin (MNXM738119; sabiorkM:3024)
EC numbers: 1.17.4.1 (ribonucleoside-diphosphate reductase)

The same reaction in each source database:
- SABIO-RK 10281: CDP + Reduced glutaredoxin = H2O + dCDP + Oxidized glutaredoxin
